FeCl tetrakis-2-(triethyleneglycolmonomethylether)pyridylporphyrin
organism not stated, Comparative Toxicogenomics Database, MeSH C471469

Effects on cell and tissue processes:
- FeCl tetrakis-2-(triethyleneglycolmonomethylether)pyridylporphyrin results in increased reactive nitrogen species metabolic process (PMID 15370362, 16026269)
- [FeCl tetrakis-2-(triethyleneglycolmonomethylether)pyridylporphyrin results in increased reactive nitrogen species metabolic process] which results in increased degradation of Peroxynitrous Acid (PMID 15370362, 16026269)
